One lipid class (a kind of Ganglioside), from SwissLipids.
SMILES: O[C@H](*)[C@H](CO[*])NC(*)=O

The entry described above is Ganglioside GT3.